Organism: Bacillus cereus (strain B4264)

Member: Phosphate acyltransferase, gene plsX (BCB4264_A3952), UniProt B7HDX6, EC 2.3.1.274
  a fatty acyl-[ACP] + phosphate = an acyl phosphate + holo-[ACP] [RHEA:42292]
  Location: Cytoplasm
  Function: Catalyzes the reversible formation of acyl-phosphate (acyl-PO(4)) from acyl-[acyl-carrier-protein] (acyl-ACP). This enzyme utilizes acyl-ACP as fatty acyl donor, but not acyl-CoA.
  Evidence for the pathway: by sequence model

Pathway: phospholipid metabolism (lipid metabolism) in Bacillus cereus (strain B4264).
